MNXR183993: reaction in the MetaNetX namespace

Reaction: AMP (MNXM728294) = ACP (MNXM740696) + a long-chain fatty-acyl adenylate ester (MNXM743918)
Not balanced or not checked.

The same reaction in each source database:
- ModelSEED rxn41344: ACP + Long-chain-fatty-acyl-AMPs = AMP + H+
